Simplified schematic of InsP metabolism and transport between organelles (nucleus, vacuole) and cytosol in a plant cell
The intracellular inositol (pyro)phosphate receptor AtSPX1 reciprocally binds to P1BS DNA. Hayley L. Whitfield, et al. Nat Commun. 2026;17(NA). PMC13044247, F6

Highlighting IPKs that have been shown to localize in the nucleus from the lipid-independent pathway of InsP biosynthesis (green) and InsP binding proteins (orange) with protein partners (yellow). InsPs (IPs) are shown as pink hexagons. Straight arrows represent exchange of InsPs between subcellular compartments, curly arrows represent phosphorylation of InsPs. Created in BioRender. Brearley, C. (2025) https://BioRender.com/1z942ml

Candidate Homo sapiens genes, from OCR of the figure and alias matching: ITPK1
